arginine degradation VI (arginase 2 pathway)

Organism: Homo sapiens
Source: HumanCyc (Pathway Commons 12) ARG-PRO-PWY

Steps in order:

(1) L-arginine + H2O → urea + L-ornithine
H2O + arg -> L-ornithine + urea
Compartment: cytosol
Catalyst: arginase type 2 with cofactor Mn2+; inhibited by pro; inhibited by leu; inhibited by borate; inhibited by val; inhibited by ile; inhibited by L-2-aminopentanoate; inhibited by L-citrulline | Arginase-2, mitochondrial (ARG2) [mitochondrion] | Arginase-1 (ARG1) [cytoplasm] | arginase type 1; inhibited by D-octopine; inhibited by L-canavanine; inhibited by lys; activated by L-ornithine; activated by Mn2+; inhibited by homoarginine; inhibited by L-arginino-succinate (EC 3.5.3.1)
Where:
  arginase type 2 = complex of 3 Arginase-2, mitochondrial (ARG2)
  borate = boric acid
  L-2-aminopentanoate = L-2-aminopentanoic acid
  arginase type 1 = complex of 3 Arginase-1 (ARG1)
  homoarginine = L-homoarginine
  L-arginino-succinate = (N(omega)-L-arginino)succinic acid
PMID: 16128822, 11370664, 2515788, 2241902
Leads to: step 2

(2) L-ornithine + 2-oxoglutarate ↔ L-glutamate + L-glutamate gamma-semialdehyde
L-ornithine + 2-oxoglutarate <=> L-glutamate gamma-semialdehyde + glt
Compartment: cytosol
Catalyst: Ornithine aminotransferase, renal form (OAT) [mitochondrial matrix] | ornithine aminotransferase with cofactor pyridoxal-P (EC 2.6.1.13)
Where:
  L-glutamate gamma-semialdehyde = L-glutamic 5-semialdehyde
  ornithine aminotransferase = complex of 4 Ornithine aminotransferase, renal form (OAT)
PMID: 6819292
Leads to: step 3

(3) L-glutamate gamma-semialdehyde ↔ (S)-1-pyrroline-5-carboxylate + H2O + H+
L-glutamate gamma-semialdehyde -> (S)-1-pyrroline-5-carboxylate + H+ + H2O
Compartment: cytosol
Leads to: step 4

(4) (S)-1-pyrroline-5-carboxylate + NAD(P)H + 2 H+ → L-proline + NAD(P)+
NAD(P)H + (S)-1-pyrroline-5-carboxylate + 2 H+ -> pro + NAD(P)+
Compartment: cytosol
Catalyst: pyrroline 5-carboxylate reductase isoform (PYCR2) | P5CR 3 (PYCR3) | P5CR 1 (PYCR1) | P5CR 1; inhibited by NADP+ (EC 1.5.1.2)
The enzyme can accept both NADH and NADPH, but its affinity to NADPH is 15-fold higher than its affinity to NADH. In addition, its affinity to (S)-1-pyrroline-5-carboxylate is 5-10 fold higher when NADPH is the cofactor than when NADH is the cofactor. Paradoxically, the reaction rate is about 10 fold faster when NADH is used. The Km values provided are for the enzyme with an NADPH cofactor. NADP+ inhibits the enzyme by competing with the nucleotide cofactor (PMID 2722838).
Where:
  P5CR 1 = complex of 10 P5CR 1 (PYCR1)
PMID: 2722838

Members (6): ARG1, ARG2, OAT, PYCR1, PYCR2, PYCR3